Caspase-2 complex
Organism: Homo sapiens
Complex Portal accession: CPX-969
Also called: Active CASP2; Active Caspase-2; Caspase-2 tetramer; Casp2 tetramer
Assembly: Heterotetramer

Thiol-dependent aspartate-specific protease complex possessing features of both initiator and executioner caspases and required in stress-induced apoptosis. Genotoxic stress, mitotic catastrophe, heat shock, ER stress or bacterial toxins can stimulate Caspase-2 activation. It is activated by autocatalytic cleavage in the Caspase-2-PIDDosome (CPX-3905). Once activated, it is released from the PIDDosome and induces BID (P55957) cleavage, BAX (Q07812) translocation to mitochondria, subsequent Cytochrome c (P99999) release and consequent activation of the apoptotic process. Specifically cleaves substrates with an aspartic acid residue at position P1 and has a preferred cleavage sequence of Val-Asp-Val-Ala-Asp-|-. In addition, Caspase-2 has been reported to be a negative regulator of necroptosis and to be indispensable for correct cell proliferation and genomic stability acting as a potential tumor suppressor factor. Caspase-2 is negatively regulated by phosphorylation at distinct sites (Ser157 and Ser340) during cell division and in nutrient abundance conditions. In response to heat shock, Caspase-2 activity is suppressed by the chaperone HSP90AA1(P07900). Decreased level of Caspase-2 associated with childhood forms of drug-resistance acute lymphoblastic leukaemia and decreased Caspase-2 expression was observed in mantle cell lymphoma tumor samples. Caspase-2 is associated with neurodegenerative disorders such as Alzheimer's and Huntington'd diseases.

Properties: Caspase-2 consists of anti-parallel arranged heterodimers of p12/p18 subunits. Caspase-2 is the only member of caspase family that shows strong preference for pentapeptides with VDVAD being the optimal substrate sequence. Glu-217 and Arg-378 form a salt bridge which is broken by rotation of Glu-217 residue during enzyme activation; this activation mechanism is unique among the caspase family.

Gene Ontology: cysteine-type endopeptidase activity (GO:0004197); caspase complex (GO:0008303); positive regulation of apoptotic process (GO:0043065); release of cytochrome c from mitochondria (GO:0001836); negative regulation of necroptotic process (GO:0060546); cytoplasm (GO:0005737); nucleus (GO:0005634); regulation of DNA stability (GO:0097752)

Components:
- CASP2 processed chain (Caspase-2, UniProt P42575-PRO_0000004542), 2 copies
- CASP2 processed chain (Caspase-2, UniProt P42575-PRO_0000004545), 2 copies

Disease: Huntington disease [MONDO:0007739]: Huntington disease (HD) is a rare neurodegenerative disorder of the central nervous system characterized by unwanted choreatic movements, behavioral and psychiatric disturbances and dementia.; Alzheimer's disease [MONDO:0004975]: A dementia that results in progressive memory loss, impaired thinking, disorientation, and changes in personality and mood starting in late middle age and leads in advanced cases to a profound decline in cognitive and physical functioning and is marked histologically by the degeneration of brain neurons especially in the cerebral cortex and by the presence of neurofibrillary tangles and plaques containing beta-amyloid. It is characterized by memory lapses, confusion, emotional instability and progressive loss of mental ability.; Acute lymphoblastic leukemia [EFO:0000220]: A leukemia/lymphoma found predominately in children and adolescents and characterized by a high number of lymphoblasts and solid tumor lesions. Frequent sites involve LYMPH NODES, skin, and bones. It most commonly presents as leukemia.; Mantle cell lymphoma [EFO:1001469]: a type of non-Hodgkin lymphoma (NHL). It develops when the body makes abnormal B-lymphocytes – the lymphoma cells. (B-lymphocytes are white blood cells that fight infection.) The lymphoma cells build up in lymph nodes.
EC: 3.4.22.55
Reactome: R-HSA-350852, R-HSA-205098
PDB structures: 1pyo, 3r5j, 3r6g, 3r6l, 3r7b, 3r7n, 3rjm
Evidence: physical interaction evidence used in manual assertion (ECO:0000353); wwpdb:3r7s
References: PMID 21828056, PMID 22949111